Adrbk1: innate immunity interactions
Curated in InnateDB. Organism: Mus musculus.

Cd40 interacts with Adrbk1 (physical association). anti bait coimmunoprecipitation, T cell, spleen, PMID 22685601